an unsaturated pectate trisaccharide (cpd32404) in ModelSEED biochemistry

formula C18H21O18, charge -3, mass 525.353; SMILES O=C([O-])C1=C[C@H](O)[C@@H](O)[C@@H](O[C@@H]2[C@H](O)[C@@H](O)[C@@H](O[C@@H]3[C@H](O)[C@@H](O)[C@@H](O)O[C@@H]3C(=O)[O-])O[C@@H]2C(=O)[O-])O1; InChIKey OJSLFVXSYWEYPC-JKDSQNFWSA-K

MetaCyc CPD-17706

Formed in:
- (nothing) => an unsaturated pectate trisaccharide (rxn47542, EC 4.2.2.22)
Consumed in:
- an unsaturated pectate trisaccharide => 5-Dehydro-4-deoxy-D-glucuronate + 4-(4-Deoxy-alpha-D-gluc-4-enuronosyl)-D-galacturonate (rxn41908, EC 4.2.2.9)